# T-box(Phe) regulon

Organism: Clostridium sp. L2-50
Source: RegPrecise 3
Regulator type: RNA regulatory element
Size: 2 genes in 1 operons
Method: comparative genomics reconstruction; positions are relative to the first gene's start codon

Regulated operons:
Operon pheS-pheT
  Element: AGAAGACGTTGAAGA... at -296 (score 84.9)
  pheS (CLOL250_00565): Phenylalanyl-tRNA synthetase alpha chain (EC 6.1.1.20)
  pheT (CLOL250_00566): Phenylalanyl-tRNA synthetase beta chain (EC 6.1.1.20)

Biological process: Amino acid metabolism
Effector: Phe-tRNA
Regulator family: RF00230
Regulog: T-box(Phe) - Clostridiaceae
